Organism: Homo sapiens
Source: DisGeNet, disease

Members (4):
- ADORA2A, GABRB3, LMX1B, MEIS1

Category: Chronic Insomnia